One subsystem of iLF82_1304, a genome-scale metabolic model of Escherichia coli LF82: 6 reactions and 9 genes.

- L-Glutamine + H2O → L-Glutamate + Ammonium in the periplasm. Glutaminase (EC 6.3.5.2, 4.3.3.6, 6.3.5.5, 1.4.7.1, 6.3.5.4, 3.5.1.2, 6.3.4.2, 1.4.1.13, 3.5.1.38), encoded by ansB [LF82_0094].
- ATP + L-Glutamate + Ammonium → ADP + L-Glutamine + H+ + Phosphate in the cytosol. Glutamine synthetase (EC 6.3.1.2), encoded by glnA [LF82_0846].
- L-Glutamine + H2O → L-Glutamate + Ammonium in the cytosol. Glutaminase (EC 6.3.5.2, 4.3.3.6, 6.3.5.5, 1.4.7.1, 6.3.5.4, 3.5.1.2, 6.3.4.2, 1.4.1.13, 3.5.1.38), encoded by pabB [LF82_1587] or ybaS [LF82_2553] or yneH [LF82_3564].
- L-Glutamate + H+ → 4-Aminobutanoate + CO2 in the cytosol. Glutamate Decarboxylase (EC 4.1.1.15), encoded by gadB [LF82_0786].
- L-Glutamate + H2O + Nicotinamide adenine dinucleotide phosphate ⇌ 2-Oxoglutarate + H+ + Nicotinamide adenine dinucleotide phosphate - reduced + Ammonium in the cytosol. Glutamate dehydrogenase (NADP) (EC 1.4.1.13, 1.4.1.3, 1.4.1.4), encoded by gdhA [LF82_0823].
- 2-Oxoglutarate + L-Glutamine + H+ + Nicotinamide adenine dinucleotide phosphate - reduced → 2 L-Glutamate + Nicotinamide adenine dinucleotide phosphate in the cytosol. Glutamate synthase (NADPH) (EC 1.4.1.13), encoded by gltB [LF82_0876] and gltD [LF82_0877].

Subsystem: Glutamate Metabolism